An enzyme class
Reactions measured:
- H2O + Cellulose <-> Cellulose + Cellobiose
- H2O + 2,4-Dinitrophenyl-beta-cellobioside <-> beta-Cellobiose + 2,4-Dinitrophenol
- H2O + m+n Carboxymethylcellulose <-> n Carboxymethylcellulose + m Carboxymethylcellulose
- H2O + 4-Nitrophenyl-beta-cellobioside <-> beta-Cellobiose + p-Nitrophenol
- H2O + Cellohexaitol <-> Cellotriose + Cellotriitol
- H2O + Cellopentaitol <-> Cellobiose + Cellotriitol
- H2O + p-Nitrophenyl-beta-D-cellotrioside <-> Cellotriose + p-Nitrophenol

EC 3.2.1.4, cellulase (SABIO-RK enzyme)
Other names: 4-beta-D-glucan 4-glucanohydrolase; endo-1,4-beta-D-glucanase; beta-1,4-glucanase; beta-1,4-endoglucan hydrolase; celluase A; cellulosin AP; endoglucanase D; alkali cellulase; cellulase A 3; celludextrinase; 9.5 cellulase; avicelase; pancellase SS; 1,4-(1,3; ,4)-beta-D-glucan 4-glucanohydrolase
Class: Hydrolases > Glycosidases > Hydrolysing O-glycosyl compounds